Metabolomics Investigation of the Metabolic Changes of Raji B Lymphoma Cells Undergoing Apoptosis Induced by Zinc Ions
A Metabolomics Investigation of the Metabolic Changes of Raji B Lymphoma Cells Undergoing Apoptosis Induced by Zinc Ions. Naeun Yoon, et al. Metabolites. 2021 Oct;11(10):689. PMC8540409, F6a

(A) Proposed choline metabolic pathway after Zn ion treatment. The number in the circle indicates the ratio of each metabolite between the control and Zn ion−treated groups (normalized intensity of Zn ion−treated sample/normalized intensity of control sample). The number in the box indicates the phosphorylated ratio of kinase (phosphorylated-form kinase intensity/unphosphorylated-form kinase intensity) between the Zn ion−treated groups divided by the control. The color of the red series indicates an increase in the ratio, and the blue series indicates a decrease in the ratio. Circles represent the metabolome; boxes represent kinases; ⓟ denotes phosphorylated kinase. Statistically significant: * p ≤ 0.05, ** p ≤ 0.01, *** p ≤ 0.001, and **** p ≤ 0.0001. (B) Choline concentration in Zn ion-treated Raji cells. The integrated peak intensities of choline were normalized by the concentration of DNA in each cell pellet. Cells were incubated in Zn ion−containing media (10 mg/L) for 6, 12, and 24 h (n = 3). * p < 0.05.

Text mining of the figure suggests these Homo sapiens genes: EGFR, SLC5A7, GRB2, PIK3CA, PIK3CB, PIK3CD, PIK3CG, PIK3R3, PIK3R4, PIK3R5, PIK3R6, PIK3R1, PIK3R2, KRAS, HRAS, NRAS, ARHGAP35, RASGRF1, PLCG1, GPCPD1, ZHX2, ARAF, BRAF, RAF1, PC, PLA2G1B, PLA2G2A, PLA2G6, PLA2G3, PLA2G5, PLA2G7, PLA2G10, PLA2G12A, PLA2G12B, PLA2G2C, PLA2G2D, PLA2G2E, PLA2G2F, PLA2G4A, PLA2G4C, PLA2G4D, GYPC, HSPG2, PLCE1, PLCZ1, PLCB1, PLCB2, PLCB3, PLCB4, PLCD1, PLCD3, PLCD4, PLCG2, LYPLA1
